# Fxyd1 (FXYD domain-containing ion transport regulator 1)

Organism: Rattus norvegicus
Source: PhosphoSitePlus regulatory sites

Modified sites with a known effect (3):
- S83 phosphorylation: EEGTFRSsIRRLSTR | function: activity, induced; molecular association, regulation; intracellular localization | protein binding: ZDHHC5 (induced); caveolin-3 (disrupted) | PMID 16434394; 19339511; 23532852; 25422474
- S88 phosphorylation: RSSIRRLsTRRR___ | function: activity, induced; molecular association, regulation; activity, inhibited | protein binding: ZDHHC5 (induced) | PMID 16434394; 17283221; 19339511; 21849407; 25422474
- T89 phosphorylation: SSIRRLStRRR____ | function: activity, induced; intracellular localization | note: translocation to the cell surface | PMID 19339511; 22535957

Protein type: Cell surface; Channel, misc.; Membrane protein, integral
UniProt: O08589
